# receptor-type tyrosine-protein phosphatase R
KEGG ortholog K04458
Symbol: PTPRR
EC: 3.1.3.48

Pathways:
* MAPK signaling pathway (map04010)

Functional classification:
* KEGG Orthology (KO) > Brite Hierarchies > Protein families: metabolism > Protein phosphatases and associated proteins
* Enzymes > 3. Hydrolases > 3.1  Acting on ester bonds > 3.1.3  Phosphoric-monoester hydrolases > 3.1.3.48  protein-tyrosine-phosphatase
* Protein phosphatases and associated proteins > Protein tyrosine phosphatases (PTPs) > Class I PTPs (Classical) > Receptor PTPs

Genes in model organisms:
* Homo sapiens (human): PTPN7, PTPRR, PTPN5
* Mus musculus (house mouse): Ptprr
* Rattus norvegicus (rat): Ptprr
* Danio rerio (zebrafish): ptprr

Cross-references:
* GO: 0005001

References:
* Hendriks WJ et al. PTPRR protein tyrosine phosphatase isoforms and locomotion of vesicles and mice. Cerebellum 8:80-8 (2009) doi:10.1007/s12311-008-0088-y
* Shiozuka K et al. Cloning and expression of PCPTP1 encoding protein tyrosine phosphatase. Gene 162:279-84 (1995) PMID:7557444
